A KEGG ortholog group

[Functional classification]
- KEGG Orthology (KO) > Brite Hierarchies > Protein families: signaling and cellular processes > Exosome
- KEGG Orthology (KO) > Brite Hierarchies > Protein families: signaling and cellular processes > Lectins
- Exosome > Exosomal proteins > Exosomal proteins of bladder cancer cells
- Lectins > S-type lectins (Galectins)

The ortholog described above: galectin-1
KEGG ortholog K06830
Symbol: LGALS1

[Genes in model organisms]
- Homo sapiens (human): LGALS1
- Mus musculus (house mouse): Lgals1
- Rattus norvegicus (rat): Lgals1
- Danio rerio (zebrafish): lgals2b, lgals2a

[References]
- Wilson TJ et al. The sequence of the mouse 14 kDa beta-galactoside-binding lectin and evidence for its synthesis on free cytoplasmic ribosomes. Biochem J 261:847-52 (1989) PMID:2803247
